Aging signaling pathways and circadian clock-dependent metabolic derangements
Aging signaling pathways and circadian clock-dependent metabolic derangements. Maria Florencia Tevy, et al. Trends Endocrinol Metab. ;24(5):229-237. PMC3624052, F1

Several distinct pathways sense dietary input from nutrients in the environment. Amino acids are sensed by the complex TSC1/TSC2 of the TOR pathway. This signal is relayed by a series of mediators, including TOR kinase to the downstream effectors S6K1 and 4E-BP. S6K and 4E-BP enhance translation, and hence, anabolism. Glucose is transported into the cell and converted from ADP and AMP to ATP, which ratios are sensed by the AMPK pathway. AMPK interacts with TSC1/TSC2 to ensure cell homeostasis. Circulating insulin and IGF (IIS) are sensed by the Insulin Receptor (IR) and transmitted to the Insulin Receptor Substrate (IRS, chico in flies). The activated IRS relays the signal to PI3K, which activates AKT, which in turn leads to transcriptional activation of target genes. AKT links the IIS pathway to the glucose sensors and TOR signaling and promotes anabolic processes. Reciprocally, signals from the TOR pathway are relayed via S6K to the IRS in the IIS pathway. As an organism's energy requirements vary throughout lifespan, these signaling pathways operate to maintain energy homeostasis during periods of high demand, such as development and reproduction. Decay in the relays of signals and/or crosstalk leads to aging and age related diseases like insulin resistance, glucose intolerance, diabetes, obesity, metabolic syndrome and cancer.

Candidate Drosophila melanogaster genes, from OCR of the figure and alias matching: Akt, tor, mTor, S6k
